MNXR173760: germacra-1(10),4,11(13)-trien-12-oate,NADPH:oxygen oxidoreductase (6alpha-hydroxylating)

Reaction: germacra-1(10),4,11(13)-trien-12-oate + 2 H(+) + O2 + NADPH = NADP(+) + (+)-costunolide + 2 H2O
Mass and charge balanced.
EC numbers: 1.14.13.120 (Transferred entry: 1.14.14.150)

The same reaction in each source database:
- ModelSEED rxn16419 (germacra-1(10),4,11(13)-trien-12-oate,NADPH:oxygen oxidoreductase (6alpha-hydroxylating); R09575; costunolide synthase): NADPH + O2 + 2 H+ + Germacrene A acid = 2 H2O + NADP + Costunolide
